# Protein phosphatase 1 regulatory subunits
Organism: Homo sapiens
Source: HGNC, mainclass

Members (181):
- AATK, AHCYL1, AKAP1, AKAP11, AKAP9, ANKRD28, ANKRD42, APC, ARFGEF3, AURKA, AURKB, AXIN1, BCL2, BCL2L1, BCL2L2, BRCA1, CAMSAP3, CASP2, CASP9, CCDC8, CD2BP2, CDC25C, CDCA2, CENPE, CEP192, CHCHD3, CHCHD6, CLCN7, CNST, CSMD1, CSRNP2, CSRNP3, DDX31, DLG2, DLG3, DNAI7, DZIP3, EIF2AK2, EIF2S2, ELFN1, ELFN2, ELL, FARP1, FER, FKBP15, GPATCH2, GPR12, GRM1, GRM5, GRM7
- GRXCR1, HCFC1, HDAC6, HSPB6, HYDIN, IKZF1, ITGA2B, ITPR1, ITPR3, KCNA6, KCNK10, KIF18A, KNL1, LMTK2, LMTK3, MAP1B, MAPT, MARF1, MCM7, MKI67, MPHOSPH10, MYO16, MYO1D, NCOR1, NEFL, NEK2, NOC2L, NOM1, NONO, OCLN, OPN3, ORC5, PARD3, PCDH11X, PCDH7, PCIF1, PFKM, PHACTR3, PHACTR4, PHRF1, PKMYT1, PLCL1, POLD3, PPP1R10, PPP1R11, PPP1R12A, PPP1R12B, PPP1R12C, PPP1R13B, PPP1R14A
- PPP1R14B, PPP1R14C, PPP1R14D, PPP1R15A, PPP1R15B, PPP1R16A, PPP1R16B, PPP1R17, PPP1R18, PPP1R1A, PPP1R1B, PPP1R1C, PPP1R2, PPP1R21, PPP1R26, PPP1R27, PPP1R35, PPP1R36, PPP1R37, PPP1R3A, PPP1R3B, PPP1R3C, PPP1R3D, PPP1R3E, PPP1R3F, PPP1R3G, PPP1R42, PPP1R7, PPP1R8, PPP1R9A, PPP1R9B, PREX2, PTK2, RB1CC1, RBM26, RIMBP2, RPGRIP1L, RPL5, RRP1B, RYR1, SACS, SAXO4, SFI1, SFPQ, SH2D4A, SH3GLB1, SH3RF2, SLC12A2, SLC7A14, SLC9A1
- SMARCB1, SPATA2, SPOCD1, SPRED1, SPZ1, SRSF10, STAU1, SYTL2, TMEM132C, TMEM132D, TMEM225, TNS1, TP53BP2, TRA2B, TRIM28, TRIM42, TRPC4AP, TRPC5, TSC2, TSKS, UBN1, URI1, VDR, VPS54, WBP11, WDR81, WNK1, WWC1, YLPM1, ZCCHC9, ZFYVE16